Protein: PLEKHG1 (pleckstrin homology and RhoGEF domain containing G1)
Species: Homo sapiens
Database: PhosphoSitePlus regulatory sites
Protein type: GEF; GEF, Rac/Rho
UniProt: Q9ULL1

Modified sites with a known effect (3):
- Y559 phosphorylation: NEDDEDDyQMFVPSF | function: activity, induced; molecular association, regulation; intracellular localization | process: cytoskeletal reorganization | protein binding: Fyn (induced) | PMID 35031323
- Y661 phosphorylation: IDDIDHVyDNISYED | function: activity, induced; molecular association, regulation; intracellular localization | process: cytoskeletal reorganization | protein binding: Fyn (induced) | PMID 35031323
- Y742 phosphorylation: QAVEENIyDTIGLPD | function: activity, induced; molecular association, regulation; intracellular localization | process: transcription, induced; cytoskeletal reorganization | protein binding: Fyn (induced) | PMID 35031323
